EC 3.2.2.16: methylthioadenosine nucleosidase (BRENDA) (part 1 of 4)
Reaction: S-methyl-5'-thioadenosine + H2O = S-methyl-5-thio-D-ribose + adenine
Class: Hydrolases > Glycosylases > Hydrolysing N-glycosyl compounds
Synonyms: 5'-methylthioadenosine nucleosidase, MTA nucleosidase, MeSAdo nucleosidase, lupin MeSAdo nucleosidase, MTA ribohydrolase, plant specific MTA nucleosidase, S-adenosylhomocysteine/5'-methylthioadenosine nucleosidase, adoHcy/MTA nucleosidase, MTA/SAH nucleosidase, 5'-methylthioadenosine/S-adenosylhomocysteine nucleosidase, MTAN, MqnB, MTAN1, 5-methylthioadenosine/S-adenosylhomocysteine nucleosidase, methylthioadenosine/S-adenosylhomocysteine nucleosidase, Bgp protein, glycosaminoglycan-binding protein, Pfs protein, MTAN2, methylthioadenosine nucleosidase, 5-methylthioadenosine nucleosidase, Pfs, 5'-deoxy-5'-methylthioadenosine nucleosidase, MTN, 50-methylthioadenosine/S-adenosylhomocysteine nucleosidase, HpyMqnB, 5'-methylthioadenosine/S-adenosyl-L-homocysteine nucleosidase
BRENDA pathways: 1,4-dihydroxy-6-naphthoate biosynthesis; methionine metabolism; purine metabolism
KEGG pathways: Cysteine and methionine metabolism; Purine metabolism
MetaCyc pathways: 1,4-dihydroxy-6-naphthoate biosynthesis II; L-cysteine biosynthesis VI (reverse transsulfuration); S-adenosyl-L-methionine salvage I; S-methyl-5'-thioadenosine degradation I; S-methyl-5'-thioadenosine degradation IV; adenine and adenosine salvage II; autoinducer AI-2 biosynthesis I; autoinducer AI-2 biosynthesis II (Vibrio)

Protein:
- Escherichia coli, Catharanthus roseus, Persea americana, Solanum lycopersicum, Bacillus subtilis, Helicobacter pylori, Neisseria meningitidis, Staphylococcus aureus, Streptococcus pneumoniae, Arabidopsis thaliana, Vibrio cholerae serotype O1, Vibrio cholerae serotype O1 N16961, Burkholderia thailandensis, Staphylococcus aureus NCTC 8325, Staphylococcus aureus RN4220, Glycine max, Salmonella enterica [Guranowski 1983, Guranowski 1981, Yamakawa 1979, Baxter 1973, Kushad 1992, Sekowska 1999, Della Ragione 1985, Lee 2001, Lee 2003, Gutierrez 2007, Singh 2007b, Evans 2008, Park 2006, Luo 2008, Gutierrez 2009, Challand 2009, Siu 2011, Clinch 2012, Gao 2013, Bao 2013, Wang 2012, Cho 2012, Thomas 2012, Bao 2015, Waduwara-Jayabahu 2012]
- B; Escherichia coli, Escherichia coli B / ATCC 11303 [Gatel 1996]
- Yellow lupine; Lupinus luteus [Bretes 2011]
- avocado fruit, cv Simmonds; Persea americana [Kushad 1988]
- bifunctional 5'-methylthioadenosine/S-adenosylhomocysteine nucleosidase; Escherichia coli [Singh 2006]
- bifunctional 5-methylthioadenosine/S-adenosylhomocysteine nucleosidase; Neisseria meningitidis [Singh 2007a]
- cucumber, Mill. cv Poinsett 76; Cucumis sativus [Kushad 1992]
- ecotype Col-0; Arabidopsis thaliana [Oh 2008]
- human; Homo sapiens [Cacciapuoti 1978]
- isoform MTAN1; isoform MTAN2; Arabidopsis thaliana [Siu 2008a]
- isolate B314 and strain N40; Borreliella burgdorferi [Cornell 2009]
- isozyme AtMTAN1; Arabidopsis thaliana [Siu 2011]
- pea; Pisum sativum [Dunn 1994]
- protozoan, Pringsheim strain; Ochromonas malhamensis [Sugimoto 1976]
- tomato, Mill. cv Rutgers; Solanum lycopersicum [Kushad 1985]
- two isozymes AtMTAN1 and AtMTAN2; Arabidopsis thaliana [Park 2009]
- unicellular uninuclear green alga; Acetabularia acetabulum [Yamakawa 1979]
- yellow lupin; Lupinus luteus [Guranowski 1983, Guranowski 1981]
- BMEII0888 (Q8YBL1); Brucella melitensis [Kang 2014]
- mshB (P9WJN3) (mshB (P9WJN3): gene RV0091); Mycobacterium tuberculosis [Chen 2012]
- mtnN (A5F5R2); Vibrio cholerae [Wang 2014]
- mtnN (O24915) (mtnN (O24915): gene mnqB); Helicobacter pylori [Kim 2014]
- mtnN (P0AF12); Escherichia coli [Wang 2014]
- mtnN (P0AF14); Escherichia coli [Siu 2008b]
- mtnN (Q99TQ0); Staphylococcus aureus [Siu 2008b, Wang 2014]
- mtnN (Q9ZMY2); Helicobacter pylori [Mishra 2012]
- pfs (Q8DQ16) (bifunctional 5'-methylthioadenosine/S-adenosylhomocysteine nucleosidase); Streptococcus pneumoniae [Singh 2006]
- Q8W162 (expression is not regulated by ethylene, 5'-methylthioadenosine, or methionine); Oryza sativa [Rzewuski 2007]

Reaction and mechanism:
- S-methyl-5'-thioadenosine + H2O = S-methyl-5-thio-D-ribose + adenine (SN1 transition state with no covalent participation of the adenine or the water nucleophile. Isotope effects predict a 3-endo conformation for the ribosyl oxacarbenium-ion transition state. The N7 of the leaving group adenine is not protonated in the transition state); Streptococcus pneumoniae [Singh 2007b]
- S-methyl-5'-thioadenosine + H2O = S-methyl-5-thio-D-ribose + adenine (early SN1 transition state with significant N-glycosidic bond order at the transition state); Neisseria meningitidis [Singh 2007a]
- S-methyl-5'-thioadenosine + H2O = S-methyl-5-thio-D-ribose + adenine (early dissociative transition state); Staphylococcus aureus, Neisseria meningitidis, Helicobacter pylori [Gutierrez 2007]
- S-methyl-5'-thioadenosine + H2O = S-methyl-5-thio-D-ribose + adenine (late dissociative transition state); Escherichia coli, Streptococcus pneumoniae [Gutierrez 2007]
- S-methyl-5'-thioadenosine + H2O = S-methyl-5-thio-D-ribose + adenine (mechanism); Escherichia coli [Lee 2003]
- S-methyl-5'-thioadenosine + H2O = S-methyl-5-thio-D-ribose + adenine (structure-function analysis and reaction mechanism, overview. The proposed mechanism of action for the hydrolysis of methylthioadenosine by the enzyme involves the essential acidic residue in the lid of the active site and a water molecule that acts as a nucleophile which is activated by an arginine and a glutamic acid residue); Helicobacter pylori [Kim 2014]
- S-methyl-5'-thioadenosine + H2O = S-methyl-5-thio-D-ribose + adenine (transitions state analogues, overview); Escherichia coli, Salmonella enterica, Vibrio cholerae serotype O1 [Thomas 2012]

Natural substrates and products:
- AtMTAN2 is dual-substrate specific and is responsible for the hydrolysis of 5'-methylthioadenosine and S-adenosylhomocysteine to adenine and their corresponding thioriboses, overview; Arabidopsis thaliana [Siu 2011]
- MTAN is dual-substrate specific and is responsible for the hydrolysis of 5'-methylthioadenosine and S-adenosylhomocysteine to adenine and their corresponding thioriboses, overview; Escherichia coli [Siu 2011]
- enzyme is involved in two catabolic reactions: irreversible cleavage of the glycosidic bond of 5'-methylthioadenoside and cleavago of the glcyosidic bond of S-adenosylhomocysteine; Escherichia coli [Lee 2001]
- key role in biological methylation, polyamine biosynthesis, methionine recycling and bacterial quorum sensing; Escherichia coli [Lee 2003]
- the enzyme also shows weak hydrolytic activity with S-adenosylhomocysteine; Burkholderia thailandensis [Gao 2013]
- the enzyme catalyzes the hydrolytic cleavage of adenine from methylthioadenosine; Escherichia coli, Salmonella enterica, Vibrio cholerae serotype O1 [Thomas 2012]
- 5'-deoxy-5'-methylthioadenosine + H2O -> ?; Glycine max [Cho 2012]
- 5'-deoxyadenosine + H2O -> 5-deoxy-D-ribose + adenine; Helicobacter pylori, Staphylococcus aureus, Staphylococcus aureus NCTC 8325, Staphylococcus aureus RN4220 [Mishra 2012, Bao 2013]
- 5'-methylthioadenosine + H2O -> ?; Persea americana, Solanum lycopersicum, Escherichia coli, Lupinus luteus, Acetabularia acetabulum, Homo sapiens, Ochromonas malhamensis, Catharanthus roseus, Cucumis sativus, Pisum sativum, Escherichia coli B / ATCC 11303, Bacillus subtilis [Kushad 1988, Kushad 1985, Guranowski 1983, Guranowski 1981, Yamakawa 1979, Cacciapuoti 1978, Sugimoto 1976, Baxter 1973, Kushad 1992, Dunn 1994, Gatel 1996, Sekowska 1999]
- 5'-methylthioadenosine + H2O -> ? (enzyme activity increases parallel to ethylene biosynthesis during ripening or in wounded tissue, basal activity level of the enzyme in intact tissue reflects the synthesis of polyamines); Solanum lycopersicum, Persea americana [Kushad 1992]
- 5'-methylthioadenosine + H2O -> adenine + S-methyl-5-thio-D-ribose; Helicobacter pylori, Glycine max, Escherichia coli, Salmonella enterica, Vibrio cholerae serotype O1 [Kim 2014, Cho 2012, Thomas 2012]
- 5'-methylthioadenosine + H2O => 5-methylthio-D-ribose + adenine; Escherichia coli [Lee 2001]
- 6-amino-6-deoxyfutalosine + H2O -> 3-{3-[(2R,3S,4R,5R)-3,4,5-trihydroxytetrahydrofuran-2-yl]propanoyl}benzoic acid + 9H-purine-6-amine; Helicobacter pylori [Kim 2014, Mishra 2012]
- S-adenosyl-L-homocysteine + H2O -> S-ribosyl-L-homocysteine + adenine; Helicobacter pylori, Staphylococcus aureus, Staphylococcus aureus NCTC 8325, Staphylococcus aureus RN4220 [Mishra 2012, Bao 2013]
- S-adenosyl-L-homocysteine + H2O => S-D-ribosyl-L-homocysteine + adenine; Brucella melitensis, Staphylococcus aureus [Kang 2014, Wang 2014]
- S-adenosylhomocysteine + H2O -> adenine + S-ribosylhomocysteine; Escherichia coli [Lee 2001]
- S-methyl-5'-thioadenosine + H2O -> adenine + S-methyl-5-thio-D-ribose; Staphylococcus aureus, Staphylococcus aureus NCTC 8325, Staphylococcus aureus RN4220 [Bao 2013]
- S-methyl-5'-thioadenosine + H2O -> adenine + S-methyl-5-thio-D-ribose (almost completely preferred substrate); Burkholderia thailandensis [Gao 2013]
- S-methyl-5'-thioadenosine + H2O -> S-methyl-5-thio-D-ribose + adenine; Arabidopsis thaliana, Escherichia coli, Helicobacter pylori, Staphylococcus aureus, Vibrio cholerae, Neisseria meningitidis, Staphylococcus aureus NCTC 8325, Staphylococcus aureus RN4220, Salmonella enterica, Vibrio cholerae serotype O1, Mycobacterium tuberculosis [Park 2009, Challand 2009, Siu 2011, Kim 2014, Mishra 2012, Wang 2014, Clinch 2012, Bao 2013, Wang 2012, Thomas 2012, Chen 2012, Bao 2015]
- S-methyl-5'-thioadenosine + H2O -> S-methyl-5-thio-D-ribose + adenine (preferred substrate); Burkholderia thailandensis [Gao 2013]
- S-methyl-5'-thioadenosine + H2O => S-methyl-5-thio-D-ribose + adenine; Brucella melitensis, Arabidopsis thaliana [Kang 2014, Waduwara-Jayabahu 2012]

Substrates and products:
- MTAN restores the activity of three S-adenosyl-L-methionine utilizing enzymes, biotin synthase, lipoyl synthase and tyrosine lyase, that are inhibited by the highly reactive 5'-deoxyadenosyl radical, overview; Escherichia coli [Challand 2009]
- broad substrate specificity; Helicobacter pylori [Kim 2014]
- dynamics are an important factor in substrate selection in MTAN, overview. Substrate binding induces a favourable entropic change in AtMTAN1; Arabidopsis thaliana [Siu 2011]
- no activity toward 5'-methylthioinosine, 5'-isobutylthioinosine, 5'-isobutylthio-3-deaza-adenosine, 5'-methylthio-3-deaza-adenosine, 5'-chloroformycin, 5'-methylthioformycin, 5'-ethylthiotubercidin, S-tubercidinylhomocysteine, S-inosyl-L-homocysteine, S-guanosyl-L-homocysteine, S-cytidylhomocysteine, S-8-aza adenosyl-L-homocysteine, S-n-methyl-3-deaza-adenosyl-L-homocysteine, S-n6-dimethyl-3-deaza-adenosyl-L-homocysteine, sinefungin, S-adenosyl-L-homocysteine dialdehyde, and acyclic adenosyl-L-homocysteine; Escherichia coli [Della Ragione 1985]
- no activity towards S-adenosyl-L-homocysteine and adenosine; Arabidopsis thaliana [Siu 2008a]
- no substrate: S-adenosylhomocysteine, adenosine; Arabidopsis thaliana [Siu 2008a]
- substrate binding, specificity and dynamics, overview. Substrate binding induces a unfavourable entropic change; Escherichia coli [Siu 2011]
- substrate specificities of isozymes, isozyme AtMTAN2 is also active with S-adenosyl-L-homocysteine, EC 3.2.2.9, overview. Isozyme AtMTAN2 shows markedly broad substrate specificity for hydrolysis of S-adenosyl-L-homocysteine, while isozyme AtMTAN1 does not; Arabidopsis thaliana [Park 2009]
- 5'-(4-fluorosulfonylbenzoyl)adenosine + H2O -> 5-fluorosulfonylbenzoyl-D-ribose + adenine; Oryza sativa [Rzewuski 2007]
- 5'-adenosylcysteine + H2O -> adenine + S-ribosylcysteine; Oryza sativa [Rzewuski 2007]
- 5'-butylthioadenosine + H2O -> 5-butylthio-D-ribose + adenine; Oryza sativa, Arabidopsis thaliana [Rzewuski 2007, Siu 2008a]
- 5'-butylthioadenosine + H2O -> adenine + 5-butylthio-D-ribose (25% activity compared to 5'-methylthioadenosine); Arabidopsis thaliana [Siu 2008a]
- 5'-chloroadenosine + H2O -> 5-chloro-D-ribose + adenine; Arabidopsis thaliana [Siu 2008a]
- 5'-chloroadenosine + H2O -> adenine + 5-chloro-D-ribose (4% activity compared to 5'-methylthioadenosine); Arabidopsis thaliana [Siu 2008a]
- 5'-deoxy-5'-(difluoromethylthio)adenosine + H2O -> 5-deoxy-5-(difluoromethylthio)-D-ribose + adenine (DFMTA, fluorinated substrate analogue); Escherichia coli, Escherichia coli B / ATCC 11303 [Gatel 1996]
- 5'-deoxy-5'-(monofluoromethylthio)adenosine + H2O -> 5-deoxy-5-(monofluoromethylthio)-D-ribose + adenine (MFMTA , fluorinated analogue of MTA); Escherichia coli, Escherichia coli B / ATCC 11303 [Gatel 1996]
- 5'-deoxy-5'-(trifluoromethylthio)adenosine + H2O -> 5-deoxy-5-(trifluoromethylthio)-D-ribose + adenine (TFMTA, fluorinated substrate analogue); Escherichia coli, Escherichia coli B / ATCC 11303 [Gatel 1996]
- 5'-deoxy-5'-isobutylthio-adenosine + H2O -> 5-isobutylthio-D-ribose + adenine (1-butanol buffer/propan-2-ol buffer); Lupinus luteus [Guranowski 1981]
- 5'-deoxy-5'-methylthioadenosine + H2O -> 5-methylthio-D-ribose + adenine; Persea americana, Escherichia coli, Lupinus luteus [Kushad 1988, Guranowski 1983]
- 5'-deoxy-5'-propylthioadenosine + H2O -> 5-propylthio-D-ribose + adenine; Lupinus luteus [Guranowski 1983]
- 5'-deoxy-5'-propylthioadenosine + H2O -> 5-propylthio-D-ribose + adenine (1-butanol buffer/propan-2-ol buffer); Lupinus luteus [Guranowski 1981]
- 5'-deoxy-5'-S-adenosyl-L-cysteine + H2O -> S-(5-deoxy-5-D-ribosyl)-L-cysteine + adenine (relative activity 95.2%); Homo sapiens [Cacciapuoti 1978]
- 5'-deoxy-5'-S-adenosyl-L-homocysteine + H2O -> S-(5-deoxy-5-D-ribosyl)-L-homoscysteine + adenine (substrate analogue, relative activity 95.8%); Homo sapiens [Cacciapuoti 1978]
- 5'-deoxy-5'-thioethanoladenosine + H2O -> ? (relative activity 98%); Homo sapiens [Cacciapuoti 1978]
- 5'-deoxyadenosine + H2O -> 5-deoxy-D-ribose + adenine (1-butanol buffer); Lupinus luteus [Guranowski 1981]
- 5'-deoxyadenosine + H2O -> 5-deoxy-D-ribose + adenine (i.e. DOA, MTAN can rapidly hydrolyse DOA); Escherichia coli [Challand 2009]
- 5'-ethylthio-2-aminoadenosine + H2O -> 5-ethylthio-D-ribose + 2-aminoadenosine (1-butanol buffer/propan-2-ol buffer); Lupinus luteus [Guranowski 1981]
- 5'-ethylthioadenosine + H2O -> 5-ethylthio-D-ribose + adenine; Oryza sativa, Arabidopsis thaliana [Rzewuski 2007, Siu 2008a]
- 5'-ethylthioadenosine + H2O -> 5-ethylthio-D-ribose + adenine (1-butanol buffer); Lupinus luteus [Guranowski 1981]
- 5'-ethylthioadenosine + H2O -> adenine + 5-ethylthio-D-ribose (40% activity compared to 5'-methylthioadenosine); Arabidopsis thaliana [Siu 2008a]
- 5'-ethylthioinosine + H2O -> 5-ethylthio-D-ribose + hypoxanthine (1-butanol buffer); Lupinus luteus [Guranowski 1981]
- 5'-iodoadenosine + H2O -> adenine + 5-iodo-D-ribose (28% activity compared to 5'-methylthioadenosine); Arabidopsis thaliana [Siu 2008a]
- 5'-iodothioadenosine + H2O -> 5-iodothio-D-ribose + adenine; Oryza sativa, Arabidopsis thaliana [Rzewuski 2007, Siu 2008a]
- 5'-isobutylthio-3-deaza-adenosine + H2O -> 5-isobutylthio-D-ribose + 3-deazadenosine (1-butanol buffer/propan-2-ol buffer); Lupinus luteus [Guranowski 1981]
- 5'-isobutylthioadenosine + H2O -> 5-isobutylthioribose + adenine; Arabidopsis thaliana [Siu 2008a]
- 5'-isobutylthioadenosine + H2O -> ? (52% activity compared to 5'-methylthioadenosine); Escherichia coli [Della Ragione 1985]
- 5'-isobutylthioadenosine + H2O -> adenine + 5-isobutylthio-D-ribose (17% activity compared to 5'-methylthioadenosine); Arabidopsis thaliana [Siu 2008a]
- 5'-isobutylthioinosine + H2O -> 5-isobutylthio-D-ribose + hypoxanthine (1-butanol buffer); Lupinus luteus [Guranowski 1981]
- 5'-isopropylthioadenosine + H2O -> 5-isopropylthio-D-ribose + adenine; Oryza sativa [Rzewuski 2007]
- 5'-methylthioadenosine + H2O -> 5-methylthio-D-ribose + adenine; Escherichia coli, Streptococcus pneumoniae, Oryza sativa, Arabidopsis thaliana, Staphylococcus aureus, Vibrio cholerae serotype O1, Vibrio cholerae serotype O1 N16961, Lupinus luteus [Singh 2006, Rzewuski 2007, Siu 2008a, Siu 2008b, Luo 2008, Gutierrez 2009, Oh 2008, Bretes 2011]
- 5'-methylthioadenosine + H2O -> 5-methylthio-D-ribose + adenine (100% activity); Arabidopsis thaliana [Siu 2008a]
- 5'-methylthioadenosine + H2O -> 5-methylthio-D-ribose + adenine (Pfs protein and Bgp protein display 100% activity towards 5'-methylthioadenosine); Borreliella burgdorferi [Cornell 2009]
- 5'-methylthioadenosine + H2O -> ? (100% activity); Escherichia coli [Della Ragione 1985]
- 5'-methylthioadenosine + H2O -> adenine + S-methyl-5-thio-D-ribose; Mycobacterium tuberculosis [Chen 2012]
- 5'-methylthioadenosine + H2O => 5-methylthio-D-ribose + adenine; Escherichia coli [Lee 2003]
- 5'-methylthioarabinosyladenine + H2O -> 5-methylthioarabinose + adenine (1-butanol buffer/propan-2-ol buffer); Lupinus luteus [Guranowski 1981]
- 5'-methylthioinosine + H2O -> 5-methylthio-D-ribose + hypoxanthine; Lupinus luteus [Guranowski 1983]
- 5'-methylthioinosine + H2O -> 5-methylthio-D-ribose + hypoxanthine (maximal velocity about 50-times lower than for 5'-methylthioadenosine); Lupinus luteus [Guranowski 1981]
- 5'-n-butylthioadenosine + H2O -> 5-n-butylthio-D-ribose + adenine (1-butanol buffer); Lupinus luteus [Guranowski 1981]
- 5'-n-butylthioadenosine + H2O -> ? (40% activity compared to 5'-methylthioadenosine); Escherichia coli [Della Ragione 1985]
- 5'-n-butylthioinosine + H2O -> 5-n-butylthio-D-ribose + hypoxanthine (1-butanol buffer); Lupinus luteus [Guranowski 1981]
- 5'-phenylthioadenosine + H2O -> 5-phenylthio-D-ribose + adenine; Oryza sativa, Arabidopsis thaliana [Rzewuski 2007, Siu 2008a]
- 5'-phenylthioadenosine + H2O -> adenine + 5-phenylthio-D-ribose (12% activity compared to 5'-methylthioadenosine); Arabidopsis thaliana [Siu 2008a]
- 5'-propylthioadenosine + H2O -> 5-propylthio-D-ribose + adenine; Oryza sativa [Rzewuski 2007]
- 6-amino-6-deoxyfutalosine + H2O -> adenine + dehypoxanthinyl futalosine; Helicobacter pylori [Kim 2014]
- adenosine + H2O -> adenine + D-ribose; Arabidopsis thaliana [Siu 2008a]
- S-adenosyl-L-homocysteine + H2O -> adenine + S-ribosyl-L-homocysteine; Escherichia coli, Streptococcus pneumoniae [Singh 2006]
- S-adenosyl-L-homocysteine + H2O -> adenine + S-ribosyl-L-homocysteine (14% activity compared to 5'-methylthioadenosine); Arabidopsis thaliana [Siu 2008a]
- S-adenosylhomocysteine + H2O -> adenine + S-ribosylhomocysteine; Arabidopsis thaliana [Siu 2008a]
- S-adenosylhomocysteine + H2O -> adenine + S-ribosylhomocysteine (15.9% of the rate with 5'-methylthioadenosine); Oryza sativa [Rzewuski 2007]
- S-adenosylhomocysteine + H2O => adenine + S-ribosylhomocysteine; Escherichia coli [Lee 2003]
- S-adenosylmercaptoethanol + H2O -> ? (1-butanol buffer/propan-2-ol buffer); Lupinus luteus [Guranowski 1981]
- S-inosylmercaptoethanol + H2O -> ? (propan-2-ol buffer); Lupinus luteus [Guranowski 1981]
- S-isobutyl-5'-thioadenosine + H2O -> 5-S-(2-methylpropyl)-5-thio-beta-D-ribofuranose + adenine; Oryza sativa [Rzewuski 2007]
- S-methyl-5'-thioadenosine + H2O -> S-methyl-5-thio-D-ribose + adenine (preferred substrate); Arabidopsis thaliana [Siu 2011]

Metals and ions:
- Co2+ (required for catalytic function); Glycine max [Cho 2012]
- Co2+ (requires Co2+ for activity. Cobalt is bound to the nucleosidase with a stoichiometry of 1 equivalent of cobalt/subunit); Glycine max [Cho 2012]
- Mg2+ (enzyme activity depended upon, optimum concentration 50-120 mM); Acetabularia acetabulum [Yamakawa 1979]
- Mn2+ (enzyme activity depended upon, optimum concentration 50-120 mM); Acetabularia acetabulum [Yamakawa 1979]

Activators (+):
- 2-mercaptoethanol (enzyme activity stabilized by); Acetabularia acetabulum [Yamakawa 1979]
- 2-mercaptoethanol (requires reducing agents, only 67% of maximal activity is observable in absence); Homo sapiens [Cacciapuoti 1978]
- dithiothreitol (requires reducing agents, only 67% of maximal activity is observable in absence, optimal concentration 2 mM); Homo sapiens [Cacciapuoti 1978]
- phosphate; Homo sapiens [Cacciapuoti 1978]

Inhibitors (-):
- MTAN does not interact with calcineurin B-like 1 protein and calcineurin B-like 4 protein; Arabidopsis thaliana [Oh 2008]
- MTAN is not inhibited by the highly reactive 5'-deoxyadenosyl radical; Escherichia coli [Challand 2009]
- inhibitor design and synthesis informed by transition state analysis have developed femtomolar inhibitors, thermodynamic analyses of transition state analogues, overview; Escherichia coli, Salmonella enterica, Vibrio cholerae serotype O1 [Thomas 2012]
- not inhibited by 5'-methylthioinosine, S-inosyl-L-homocysteine, S-guanosyl-L-homocysteine, S-N6-methyl-3-deaza-adenosyl-L-homocysteine, S-adenosyl-L-homocysteine dialdehyde, acyclic adenosyl-L-homocysteine, S-cytidylhomocysteine, hypoxanthine, guanine, and AMP; Escherichia coli [Della Ragione 1985]
- (1R,2S)-2-(((4-amino-5,7a-dihydro-4aH-pyrrolo[3,2-d]pyrimidin-7-yl)methyl)amino)-1-(methylthio)propane-1,3-diol; Escherichia coli, Neisseria meningitidis [Clinch 2012]
- (1S)-1-(9-deazaadenin-9-yl)-1,4-dideoxy-1,4-imino-5-methylthio-D-ribitol (MT-immucillin-A); Escherichia coli, Neisseria meningitidis [Clinch 2012]
- (1S,2R)-2-(((4-amino-5,7a-dihydro-4aH-pyrrolo[3,2-d]pyrimidin-7-yl)methyl)amino)-1-(methylthio)propane-1,3-diol; Escherichia coli, Neisseria meningitidis [Clinch 2012]
- (2R)-2-[[(4-amino-5,7a-dihydro-4aH-pyrrolo[3,2-d]pyrimidin-7-yl)methyl]amino]-3-(methylsulfanyl)propan-1-ol; Escherichia coli, Neisseria meningitidis [Clinch 2012]
- (2R,3R)-2-([[(4-amino-5H-pyrrolo[3,2-d]pyrimidin-7-yl)methyl](methyl)amino]methyl)-4-(methylsulfanyl)butane-1,3-diol; Escherichia coli, Neisseria meningitidis [Clinch 2012]
- (2R,3R)-2-[[(4-amino-5,7a-dihydro-4aH-pyrrolo[3,2-d]pyrimidin-7-yl)methyl]amino]-4-(methylsulfanyl)butane-1,3-diol; Escherichia coli, Neisseria meningitidis [Clinch 2012]
- (2R,3S)-2-[[(4-amino-5,7a-dihydro-4aH-pyrrolo[3,2-d]pyrimidin-7-yl)methyl]amino]-4-(methylsulfanyl)butane-1,3-diol; Escherichia coli, Neisseria meningitidis [Clinch 2012]
- (2R,3S)-4-[[(4-amino-5H-pyrrolo[3,2-d]pyrimidin-7-yl)methyl](methyl)amino]-3-[(methylsulfanyl)methyl]butane-1,2-diol; Escherichia coli, Neisseria meningitidis [Clinch 2012]
- (2S)-1-[[(4-amino-5H-pyrrolo[3,2-d]pyrimidin-7-yl)methyl]amino]-3-(methylsulfanyl)propan-2-ol; Escherichia coli, Neisseria meningitidis [Clinch 2012]
- (2S)-2-[[(1S)-1-(4-amino-5H-pyrrolo[3,2-d]pyrimidin-7-yl)-2-hydroxyethyl]amino]-3-(methylsulfanyl)propan-1-ol; Escherichia coli, Neisseria meningitidis [Clinch 2012]
- (2S,3R)-1-[[(4-amino-5H-pyrrolo[3,2-d]pyrimidin-7-yl)methyl](methyl)amino]-4-(methylsulfanyl)butane-2,3-diol; Escherichia coli, Neisseria meningitidis [Clinch 2012]
- (2S,3R)-2-[[(4-amino-5,7a-dihydro-4aH-pyrrolo[3,2-d]pyrimidin-7-yl)methyl]amino]-4-(methylsulfanyl)butane-1,3-diol; Escherichia coli [Clinch 2012]
- (2S,3R)-2-[[(4-amino-5,7a-dihydro-4aH-pyrrolo[3,2-d]pyrimidin-7-yl)methyl]amino]-4-(methylsulfanyl)butane-1,3-diol - methane (1:1); Neisseria meningitidis [Clinch 2012]
- (2S,3R)-N-[(4-amino-5H-pyrrolo[3,2-d]pyrimidin-7-yl)methyl]-3,4-dihydroxy-2-[(methylsulfanyl)methyl]butan-1-aminium trifluoroacetate; Escherichia coli, Neisseria meningitidis [Clinch 2012]
- (2S,3S)-2-[[(4-amino-5,7a-dihydro-4aH-pyrrolo[3,2-d]pyrimidin-7-yl)methyl]amino]-4-(methylsulfanyl)butane-1,3-diol; Escherichia coli, Neisseria meningitidis [Clinch 2012]
- (3R,4S)-1-[(9-deazaadenin-9-yl)methyl]-3-hydroxy-4-methylthiomethylpyrrolidine (MT-DADMe-immucillin-A); Escherichia coli, Neisseria meningitidis [Clinch 2012]
- (3R,4S)-1-[9-deazaadenin-(9-yl)methyl]-3-hydroxy-4-(methylthiomethyl)pyrrolidine; Staphylococcus aureus [Wang 2014]
- (3R,4S)-4-(benzylthiomethyl)-1-[(9-deazaadenin-9-yl)methyl]-3-hydroxypyrrolidine (complete inhibition at 0.1 mM); Borreliella burgdorferi [Cornell 2009]
- (4S,5S)-2-(4-amino-5H-pyrrolo[3,2-d]pyrimidin-7-yl)-5-[(methylsulfanyl)methyl]-1,2-thiazolidin-4-ol; Salmonella enterica, Vibrio cholerae serotype O1 [Thomas 2012]
- (S)-9-(2,3-dihydroxy-propyl)adenine; Lupinus luteus [Guranowski 1983]
- 1'-aza-4'-deaza-2'-deoxy-1'-(9-methylene)-immucillin-A; Escherichia coli [Thomas 2012]
- 1-[(9-deazaadenin-9-yl)methyl]-3-methylthiomethylazetidine (transition state analogue inhibitor, comparison with inhibition of Escherichia coli enzyme and several methylthioadenosine phosphorylases); Streptococcus pneumoniae [Evans 2008]
- 1-[(9-deazaadenin-9-yl)methyl]-3-methylthiomethylazetidine (transition state analogue inhibitor, comparison with inhibition of Streptococcus pneumoniae enzyme and several methylthioadenosine phosphorylases); Escherichia coli [Evans 2008]
- 1-[(9-deazaadenin-9-yl)methyl]-3-methylthiomethylazetidine-3-methanol (transition state analogue inhibitor, comparison with inhibition of Escherichia coli enzyme and several methylthioadenosine phosphorylases); Streptococcus pneumoniae [Evans 2008]
- 1-[(9-deazaadenin-9-yl)methyl]-3-methylthiomethylazetidine-3-methanol (transition state analogue inhibitor, comparison with inhibition of Streptococcus pneumoniae enzyme and several methylthioadenosine phosphorylases); Escherichia coli [Evans 2008]
- 2-[[(4-amino-5H-pyrrolo[3,2-d]pyrimidin-7-yl)methyl]amino]-2-[(methylsulfanyl)methyl]propane-1,3-diol; Escherichia coli, Neisseria meningitidis [Clinch 2012]
- 3-[[(4-amino-5,7a-dihydro-4aH-pyrrolo[3,2-d]pyrimidin-7-yl)methyl]amino]-2-[(methylsulfanyl)methyl]propan-1-ol; Escherichia coli, Neisseria meningitidis [Clinch 2012]
- 3-Deazaadenine; Lupinus luteus [Guranowski 1983, Guranowski 1981]
- 4'-deaza-1'-aza-2'-deoxy-1'-(9-methylene)-immucillin-A; Escherichia coli, Vibrio cholerae [Wang 2014]
- 4-chlorophenylthio-4'-deaza-1'-aza-2'-deoxy-1'-(9-methylene)-immucillin-A; Escherichia coli, Streptococcus pneumoniae [Singh 2006]
- 4-chlorophenylthio-4'-deaza-1'-aza-2'-deoxy-1'-(9-methylene)-immucillin-A (analysis of Kd value, comparison with inhibition of Helicobacter pylori, Staphylococcus aureus, Escherichia coli, Streptococcus pneumoniae and human enzyme); Neisseria meningitidis [Gutierrez 2007]
- 4-chlorophenylthio-4'-deaza-1'-aza-2'-deoxy-1'-(9-methylene)-immucillin-A (analysis of Kd value, comparison with inhibition of Neisseria meningitides, Helicobacter pylori, Escherichia coli, Streptococcus pneumoniae and human enzyme); Staphylococcus aureus [Gutierrez 2007]
- 4-chlorophenylthio-4'-deaza-1'-aza-2'-deoxy-1'-(9-methylene)-immucillin-A (analysis of Kd value, comparison with inhibition of Neisseria meningitides, Helicobacter pylori, Staphylococcus aureus, Escherichia coli and human enzyme); Streptococcus pneumoniae [Gutierrez 2007]
- 4-chlorophenylthio-4'-deaza-1'-aza-2'-deoxy-1'-(9-methylene)-immucillin-A (analysis of Kd value, comparison with inhibition of Neisseria meningitides, Helicobacter pylori, Staphylococcus aureus, Streptococcus pneumoniae and human enzyme); Escherichia coli [Gutierrez 2007]
- 4-chlorophenylthio-4'-deaza-1'-aza-2'-deoxy-1'-(9-methylene)-immucillin-A (analysis of Kd value, comparison with inhibition of Neisseria meningitides, Staphylococcus aureus, Escherichia coli, Streptococcus pneumoniae and human enzyme); Helicobacter pylori [Gutierrez 2007]

References:
[Kushad 1988] Kushad, M.M.; Yelenosky, G.; Knight, R. Interrelationship of polyamine and ethylene biosynthesis during avocado fruit development and ripening (1988), Plant Physiol., 87, 463-467.
[Kushad 1985] Kushad, M.M.; Richardson, D.G.; Ferro, A.J. 5'-Methylthioadenosine nucleosidase and 5-methylthioribose kinase activities and ethylene production during tomato fruit development and ripening (1985), Plant Physiol., 79, 525-529.
[Guranowski 1983] Guranowski, A.B.; Chiang, P.K.; Cantoni, G.L. 5'-Methylthioadenosine nucleosidase(Lupinus luteus seeds) (1983), Methods Enzymol., 94, 365-369.
[Guranowski 1981] Guranowski, A.B.; Chiang, P.K.; Cantoni, G.L. 5'-Methylthioadenosine nucleosidase. Purification and characterization of the enzyme from Lupinus luteus seeds (1981), Eur. J. Biochem., 114, 293-299.
[Yamakawa 1979] Yamakawa, M.; Schweiger, H.G. 5'-Methylthioadenosine nucleosidase, some characteristics of an enzyme from Acetabularia (1979), Dev. Cell Biol., 3, 241-254.
[Cacciapuoti 1978] Cacciapuoti, G.; Oliva, A.; Zappia, V. Studies on phosphate-activated 5'-methylthioadenosine nucleosidase from human placenta (1978), Int. J. Biochem., 9, 35-41.
[Sugimoto 1976] Sugimoto, Y.; Toraya, T.; Fukui, S. Studies on metabolic role of 5'-methylthioadenosine in Ochromonas malhamensis and other microorganisms (1976), Arch. Microbiol., 108, 175-182.
[Baxter 1973] Baxter, C.; Coscia, C.J. In vitro synthesis of spermidine in the higher plant, Vinca rosea (1973), Biochem. Biophys. Res. Commun., 54, 147-154.
[Kushad 1992] Kushad, M.M.; Orvos, A.; Ferro, A.J. 5'-Methylthioadenosine nucleosidase and 5'-methylthioribose kinase activities in relation to stress-induced ethylene biosynthesis (1992), Physiol. Plant., 86, 532-538.
[Dunn 1994] Dunn, S.M.; Bryant, J.A.; Kerr, M.W. A simple spectrophotometric assay for plant 5'-deoxy-5'-methylthioadenosine nucleosidase using xanthine oxidase a coupling enzyme (1994), Phytochem. Anal., 5, 286-290.
[Gatel 1996] Gatel, M.; Muzard, M.; Guillerm, D.; Guillerm, G. Kinetic properties of fluorinated substrate analogues on 5'-methylthioadenosine nucleosidase from Escherichia coli (1996), Eur. J. Med. Chem., 31, 37-41.
[Sekowska 1999] Sekowska, A.; Danchin, A. Identification of yrrU as the methylthioadenosine nucleosidase gene in Bacillus subtilis (1999), DNA Res., 6, 255-264.
[Della Ragione 1985] Della Ragione, F.; Porcelli, M.; Carteni-Farina, M.; Zappia, V. Escherichia coli S-adenosylhomocysteine/5'-methylthioadenosine nucleosidasepurification, substrate specificity and mechanisms of action (1985), Biochem. J., 232, 335-341.
[Lee 2001] Lee, J.E.; Cornell, K.A.; Riscoe, M.K.; Howell, P.L. Expression, purification, crystallization and preliminary X-ray analysis of Escherichia coli 5'-methylthioadenosine/S-adenosylhomocysteine nucleosidase (2001), Acta Crystallogr. Sect. D, 57, 150-152.
[Lee 2003] Lee, J.E.; Cornell, K.A.; Riscoe, M.K.; Howell, P.L. Structure of Escherichia coli 5'-methylthioadenosine/S-adenosylhomocysteine nucleosidase inhibitor complexes provide insight into the conformational changes required for substrate binding and catalysis (2003), J. Biol. Chem., 278, 8761-8770.
[Gutierrez 2007] Gutierrez, J.A.; Luo, M.; Singh, V.; Li, L.; Brown, R.L.; Norris, G.E.; Evans, G.B.; Furneaux, R.H.; Tyler, P.C.; Painter, G.F.; Lenz, D.H.; Schramm, V.L. Picomolar inhibitors as transition-state probes of 5-methylthioadenosine nucleosidases (2007), ACS Chem. Biol., 2, 725-734.
[Singh 2006] Singh, V.; Shi, W.; Almo, S.C.; Evans, G.B.; Furneaux, R.H.; Tyler, P.C.; Painter, G.F.; Lenz, D.H.; Mee, S.; Zheng, R.; Schramm, V.L. Structure and inhibition of a quorum sensing target from Streptococcus pneumoniae (2006), Biochemistry, 45, 12929-12941.
[Singh 2007a] Singh, V.; Luo, M.; Brown, R.L.; Norris, G.E.; Schramm, V.L. Transition-state structure of Neisseria meningitides 5-methylthioadenosine/S-adenosylhomocysteine nucleosidase (2007), J. Am. Chem. Soc., 129, 13831-13833.
[Singh 2007b] Singh, V.; Schramm, V.L. Transition-state analysis of S. pneumoniae 5-methylthioadenosine nucleosidase (2007), J. Am. Chem. Soc., 129, 2783-2795.
[Rzewuski 2007] Rzewuski, G.; Cornell, K.A.; Rooney, L.; Buerstenbinder, K.; Wirtz, M.; Hell, R.; Sauter, M. OsMTN encodes a 5-methylthioadenosine nucleosidase that is up-regulated during submergence-induced ethylene synthesis in rice (Oryza sativa L.) (2007), J. Exp. Bot., 58, 1505-1514.
[Evans 2008] Evans, G.B.; Furneaux, R.H.; Greatrex, B.; Murkin, A.S.; Schramm, V.L.; Tyler, P.C. Azetidine based transition state analogue inhibitors of N-ribosyl hydrolases and phosphorylases (2008), J. Med. Chem., 51, 948-956.
[Siu 2008a] Siu, K.K.; Lee, J.E.; Sufrin, J.R.; Moffatt, B.A.; McMillan, M.; Cornell, K.A.; Isom, C.; Howell, P.L. Molecular determinants of substrate specificity in plant 5-methylthioadenosine nucleosidases (2008), J. Mol. Biol., 378, 112-128.
[Park 2006] Park, E.Y.; Oh, S.; Nam, M.J.; Shin, J.S.; Kim, K.; Song, H.K. Crystal structure of 5-methylthioadenosine nucleosidase from Arabidopsis thaliana at 1.5 A resolution (2006), Proteins Struct. Funct. Bioinform., 65, 519-523.
[Siu 2008b] Siu, K.K.; Lee, J.E.; Smith, G.D.; Horvatin-Mrakovcic, C.; Howell, P.L. Structure of Staphylococcus aureus 5-methylthioadenosine/S-adenosylhomocysteine nucleosidase (2008), Acta Crystallogr. Sect. F, 64, 343-350.
[Luo 2008] Luo, M.; Schramm, V.L. Ribosyl geometry in the transition state of Streptococcus pneumoniae methylthioadenosine nucleosidase from the 3'-2H kinetic isotope effect (2008), J. Am. Chem. Soc., 130, 11617-11619.
[Cornell 2009] Cornell, K.A.; Primus, S.; Martinez, J.A.; Parveen, N. Assessment of methylthioadenosine/S-adenosylhomocysteine nucleosidases of Borrelia burgdorferi as targets for novel antimicrobials using a novel high-throughput method (2009), J. Antimicrob. Chemother., 63, 1163-1172.
[Gutierrez 2009] Gutierrez, J.A.; Crowder, T.; Rinaldo-Matthis, A.; Ho, M.C.; Almo, S.C.; Schramm, V.L. Transition state analogs of 5'-methylthioadenosine nucleosidase disrupt quorum sensing (2009), Nat. Chem. Biol., 5, 251-257.
[Oh 2008] Oh, S.I.; Park, J.; Yoon, S.; Kim, Y.; Park, S.; Ryu, M.; Nam, M.J.; Ok, S.H.; Kim, J.K.; Shin, J.S.; Kim, K.N. The Arabidopsis calcium sensor calcineurin B-like 3 inhibits the 5'-methylthioadenosine nucleosidase in a calcium-dependent manner (2008), Plant Physiol., 148, 1883-1896.
[Park 2009] Park, E.Y.; Choi, W.S.; Oh, S.I.; Kim, K.N.; Shin, J.S.; Song, H.K. Biochemical and structural characterization of 5-methylthioadenosine nucleosidases from Arabidopsis thaliana (2009), Biochem. Biophys. Res. Commun., 381, 619-624.
[Challand 2009] Challand, M.R.; Ziegert, T.; Douglas, P.; Wood, R.J.; Kriek, M.; Shaw, N.M.; Roach, P.L. Product inhibition in the radical S-adenosylmethionine family (2009), FEBS Lett., 583, 1358-1362.
[Siu 2011] Siu, K.K.; Asmus, K.; Zhang, A.N.; Horvatin, C.; Li, S.; Liu, T.; Moffatt, B.; Woods, V.L.; Howell, P.L. Mechanism of substrate specificity in 5-methylthioadenosine/S-adenosylhomocysteine nucleosidases (2011), J. Struct. Biol., 173, 86-98.
[Bretes 2011] Bretes, E.; Guranowski, A.; Nuc, K. 5'-methylthioadenosine nucleosidase from yellow lupine (Lupinus luteus): molecular characterization and mutational analysis (2011), Protein Pept. Lett., 18, 817-824.
[Kim 2014] Kim, R.Q.; Offen, W.A.; Davies, G.J.; Stubbs, K.A. Structural enzymology of Helicobacter pylori methylthioadenosine nucleosidase in the futalosine pathway (2014), Acta Crystallogr. Sect. D, 70, 177-185.
[Kang 2014] Kang, X.; Zhao, Y.; Jiang, D.; Li, X.; Wang, X.; Wu, Y.; Chen, Z.; Zhang, X.C. Crystal structure and biochemical studies of Brucella melitensis 5-methylthioadenosine/S-adenosylhomocysteine nucleosidase (2014), Biochem. Biophys. Res. Commun., 446, 965-970.
[Mishra 2012] Mishra, V.; Ronning, D.R. Crystal structures of the Helicobacter pylori MTAN enzyme reveal specific interactions between S-adenosylhomocysteine and the 5-alkylthio binding subsite (2012), Biochemistry, 51, 9763-9772.
[Wang 2014] Wang, S.; Thomas, K.; Schramm, V.L. Catalytic site cooperativity in dimeric methylthioadenosine nucleosidase (2014), Biochemistry, 53, 1527-1535.
[Clinch 2012] Clinch, K.; Evans, G.B.; Froehlich, R.F.; Gulab, S.A.; Gutierrez, J.A.; Mason, J.M.; Schramm, V.L.; Tyler, P.C.; Woolhouse, A.D. Transition state analogue inhibitors of human methylthioadenosine phosphorylase and bacterial methylthioadenosine/S-adenosylhomocysteine nucleosidase incorporating acyclic ribooxacarbenium ion mimics (2012), Bioorg. Med. Chem., 20, 5181-5187.
[Gao 2013] Gao, Q.; Zheng, D.; Yuan, Z. Substrate preference of 5'-methylthioadenosine/S-adenosylhomocysteine nucleosidase in Burkholderia thailandensis (2013), FEMS Microbiol. Lett., 339, 110-116.
[Bao 2013] Bao, Y.; Li, Y.; Jiang, Q.; Zhao, L.; Xue, T.; Hu, B.; Sun, B. Methylthioadenosine/S-adenosylhomocysteine nucleosidase (Pfs) of Staphylococcus aureus is essential for the virulence independent of LuxS/AI-2 system (2013), Int. J. Med. Microbiol., 303, 190-200.
[Wang 2012] Wang, S.; Lim, J.; Thomas, K.; Yan, F.; Angeletti, R.H.; Schramm, V.L. A complex of methylthioadenosine/S-adenosylhomocysteine nucleosidase, transition state analogue, and nucleophilic water identified by mass spectrometry (2012), J. Am. Chem. Soc., 134, 1468-1470.
[Cho 2012] Cho, Y.; Kim, J.; Kim, D. Cobalt-requiring 5'-deoxy-5'-methylthioadenosine nucleosidase from soybean (Glycine max) cotyledon (2012), J. Plant Biochem. Biotechnol., 21, 113-116.
[Thomas 2012] Thomas, K.; Haapalainen, A.M.; Burgos, E.S.; Evans, G.B.; Tyler, P.C.; Gulab, S.; Guan, R.; Schramm, V.L. Femtomolar inhibitors bind to 5'-methylthioadenosine nucleosidases with favorable enthalpy and entropy (2012), Biochemistry, 51, 7541-7550.
[Chen 2012] Chen, H.; Yang, H.; Hu, Z.; Yang, H.; Ma, H.; Gao, S.; Guo, Q.; Bai, W.; Qin, L.; Li, L. Prokaryotic expression and activity analysis of 5'-methylthioadenosine nucleosidase in Mycobacterium tuberculosis (2012), Chin. J. Microbiol. Immunol., 32, 589-594.
[Bao 2015] Bao, Y.; Zhang, X.; Jiang, Q.; Xue, T.; Sun, B. Pfs promotes autolysis-dependent release of eDNA and biofilm formation in Staphylococcus aureus (2015), Med. Microbiol. Immunol., 204, 215-226.
[Waduwara-Jayabahu 2012] Waduwara-Jayabahu, I.; Oppermann, Y.; Wirtz, M.; Hull, Z.T.; Schoor, S.; Plotnikov, A.N.; Hell, R.; Sauter, M.; Moffatt, B.A. Recycling of methylthioadenosine is essential for normal vascular development and reproduction in Arabidopsis (2012), Plant Physiol., 158, 1728-1744.